Relations of Homo sapiens LINC02606 in Comparative Toxicogenomics Database, through Pathway Commons

LINC02606 is affected by S-(1,2-dichlorovinyl)-L-cysteine [PMID 35811015]; lipopolysaccharide [PMID 35811015].